Receptor: CELA2A
Organism: Homo sapiens
Protein name: Chymotrypsin-like elastase family member 2A

Ligands in cell-cell communication lists:
1. PI3 (Elafin): listed by OmniPath ligrecextra; inhibition